# MCEE (Methylmalonyl-CoA epimerase, mitochondrial, Q96PE7), Homo sapiens

Lipid metabolism enzyme curated in SwissLipids (SLP:000001255). Curated reactions: 1.

1. (R)-methylmalonyl-CoA <= (S)-methylmalonyl-CoA (RHEA:20555)